IMP biosynthesis via de novo pathway in Ogataea methanolica (Yeast) (Pichia methanolica)

Class: Purine metabolism

Sub-pathway: 5-amino-1-(5-phospho-D-ribosyl)imidazole-4-carboxylate from 5-amino-1-(5-phospho-D-ribosyl)imidazole (carboxylase route)
Step 1 of 1: Phosphoribosylaminoimidazole carboxylase, gene ADE1, UniProt Q01930, EC 4.1.1.21
  5-amino-1-(5-phospho-D-ribosyl)imidazole-4-carboxylate + H(+) = 5-amino-1-(5-phospho-beta-D-ribosyl)imidazole + CO2 [RHEA:10792]
